Migratory pathway activated by androgens in mesenchymal and transformed mesenchymal cells
Non-Genomic Androgen Action Regulates Proliferative/Migratory Signaling in Stromal Cells. Marzia Di Donato, et al. Front Endocrinol (Lausanne). 2014;5:225. PMC4298220, F1

Migratory pathway activated by androgens in mesenchymal and transformed mesenchymal cells. Androgen (10 nM) enhances AR/FlnA co-localization at intermediate cytoskeleton filaments and induces a tripartite complex including AR/FlnA/integrin beta1 in NIH3T3 fibroblasts. This complex, likely through Trio-GEF, activates Rac. The Fln-associated GTPase activating protein (Fil-GAP) might switch off Rac-GTP. The AR/FlnA/integrin beta1 complex also triggers FAK and paxillin tyrosine phosphorylation. Activation of this machinery modifies cytoskeleton actin and cell adhesion, thus increasing motility of target cells ().

Possible Homo sapiens genes, matched automatically to the figure's text: RAC2, RHOG, PTK2, AR, ARHGAP24, RAC1, RAC3
